Organism: Homo sapiens
Source: CollecTRI2 (part 2 of 4)
Regulator class: transcription cofactor
Content: signed links from curated resources and from text mining of abstracts (ExTRI2); counts in brackets are statements of an increase or a decrease

Activated targets, continued:
- HELT: ExTRI2; PMID 30441469
- HERPUD1: ExTRI2, TFactS (3 up, 0 down); PMID 12153396
- HES1: ExTRI2, Pavlidis2021 (8 up, 0 down); PMID 21956839, 19000719, 21205878, 25073953, 18852283, 28245235, 17474126, 36028199 and 1 more
- HES5: ExTRI2; PMID 17474126
- HES7: Pavlidis2021; PMID 23326414
- HEY1: ExTRI2; PMID 17474126
- HEY2: ExTRI2; PMID 17474126
- HEYL: ExTRI2; PMID 17474126
- HGF: ExTRI2 (6 up, 2 down); PMID 32079489, 30298654, 29343518, 30809265, 35279748, 26060936
- HHIP: ExTRI2; PMID 16475173
- HIF1A (hypoxia inducible factor 1 subunit alpha): ExTRI2, TFactS (18 up, 2 down); PMID 16959035, 29706964, 34900531, 27442082, 26781174, 35156520, 25997455, 34998404 and 14 more
- HILPDA: ExTRI2, IntAct; PMID 15930302, 33170418
- HIPK3: ExTRI2; PMID 31599413
- HK2 (hexokinase 2): ExTRI2 (3 up, 1 down); PMID 33360774, 28822229, 31484922
- HLA-DRB4: ExTRI2 (2 up, 0 down); PMID 24379239
- HMGA1: ExTRI2, Pavlidis2021 (6 up, 1 down); PMID 22961697, 19729480, 37146833, 33364835, 24696416
- HMGA2: ExTRI2 (6 up, 1 down); PMID 34733367, 23307470, 36267717, 32000296, 29281678, 31861131, 36494581, 29636997
- HMGB1: ExTRI2 (4 up, 0 down); PMID 37347224, 31949846, 30964179, 32098696, 27624805
- HMGB3: ExTRI2; PMID 32407168, 31423246, 33842327
- HNF1A: ExTRI2 (3 up, 0 down); PMID 24348713, 27402532, 30089773, 34037945, 25678852, 30145863, 20852629, 35181487 and 1 more
- HNF4A (hepatocyte nuclear factor 4 alpha): ExTRI2 (65 up, 15 down); PMID 20215420, 29898915, 36194001, 33986121, 19074834, 37309673, 24324557, 27216977 and 84 more
- HOMER3: ExTRI2; PMID 34815380
- HOPX: ExTRI2; PMID 36442813
- HOXA1: ExTRI2; PMID 11070089
- HOXA10: ExTRI2 (5 up, 0 down); PMID 23038246, 11070089, 29729275
- HOXA7: ExTRI2; PMID 11070089
- HOXA9: ExTRI2 (3 up, 0 down); PMID 28978671, 32782562, 29254169, 33154193, 11070089
- HOXB4: ExTRI2, TFactS; PMID 12717450, 18323411
- HOXB7: ExTRI2; PMID 35351402
- HOXB9: ExTRI2 (3 up, 0 down); PMID 26544896, 25056121, 33214683
- HOXC4: ExTRI2; PMID 15262888
- HPGDS: ExTRI2 (2 up, 0 down); PMID 21483640
- HSD17B2: TFactS; PMID 12782598
- HSF1: ExTRI2; PMID 32838807
- HSP90B1: ExTRI2; PMID 26108996
- HSPA4 (heat shock protein family A (Hsp70) member 4): ExTRI2; PMID 24923353, 35442158
- HTRA1: TFactS; PMID 12782598
- ICAM1: ExTRI2 (3 up, 0 down); PMID 27442082, 28260916, 23066786, 32186756
- ID2: ExTRI2, TFactS, NTNU Curated (11 up, 1 down); PMID 12095419, 11572874, 29675490, 24857423, 15492259, 26965643, 21890648, 23333577 and 3 more
- ID3 (inhibitor of DNA binding 3): ExTRI2, TFactS (6 up, 0 down); PMID 12782598, 22326917, 21354309, 28740178
- IDO1: ExTRI2, TFactS (3 up, 0 down); PMID 12782598, 26041736, 22320717
- IFITM1: ExTRI2, TFactS; PMID 12782598, 21791181
- IFITM3: ExTRI2 (3 up, 0 down); PMID 25270246, 33364194, 26271895
- IFNA1: ExTRI2; PMID 21952047
- IFNG: ExTRI2 (3 up, 2 down); PMID 30374130, 35837811, 23639256, 34392654, 31568613, 22815287, 23675302
- IGF1: ExTRI2, TFactS (6 up, 0 down); PMID 12154096, 37603122, 26706283, 35408582, 21031436, 15796911, 26060936
- IGF2 (insulin like growth factor 2): ExTRI2, TFactS; PMID 12154096, 23069990
- IGF2BP1: ExTRI2 (6 up, 0 down); PMID 20027638, 36479210, 37829185, 29987229, 24468749, 16778892, 17415713
- IGF2BP3: ExTRI2; PMID 36520532
- IGFBP2: ExTRI2; PMID 15735679, 21108734
- IGFBP5: ExTRI2 (2 up, 0 down); PMID 17413044, 22307840, 23341242
- IGFBP7: ExTRI2; PMID 29242275
- IHH: ExTRI2, TFactS (3 up, 0 down); PMID 12782598, 25270420, 22958837, 18296608
- IKBKG: TFactS; PMID 15473860
- IL10: ExTRI2 (11 up, 1 down); PMID 30374130, 25730849, 26776161, 20705860, 22815287, 32292402, 25210120, 33421540 and 5 more
- IL11: ExTRI2 (2 up, 0 down); PMID 34576234
- IL12B: ExTRI2 (2 up, 0 down); PMID 31568613
- IL18: ExTRI2; PMID 33689862, 35456908, 36614291
- IL1R1: TFactS; PMID 12782598
- IL33: ExTRI2; PMID 32907372, 28437001
- IL6: ExTRI2, TFactS (13 up, 8 down); PMID 12154096, 33171974, 32034308, 32546183, 24260469, 21699440, 29456669, 24560772 and 10 more
- IL6ST: ExTRI2; PMID 23487312
- IL7R: ExTRI2; PMID 17579030
- ILK (integrin linked kinase): ExTRI2 (6 up, 1 down); PMID 27182643, 27177845, 35317111, 20864366
- INF2: ExTRI2; PMID 30298449
- INHA: ExTRI2, TFactS (2 up, 0 down); PMID 12732619, 12861022, 23326390
- INS (insulin): ExTRI2 (4 up, 0 down); PMID 30290242, 26956881, 35809641, 27777306
- INSIG1: ExTRI2; PMID 18545679
- IQGAP1: ExTRI2 (2 up, 0 down); PMID 29745605, 30272357, 9694656
- IREB2: ExTRI2; PMID 36703130
- IRS1 (insulin receptor substrate 1): ExTRI2, TFactS (8 up, 1 down); PMID 15592430, 12782598, 30178823, 33336396, 19843521, 26684358, 36085523, 28710407 and 1 more
- IRX3: ExTRI2 (2 up, 0 down); PMID 6550758, 32108023, 32662900
- IRX5: ExTRI2 (2 up, 0 down); PMID 6550758, 32108023, 32662900
- ISL1 (ISL LIM homeobox 1): ExTRI2, GOA (7 up, 4 down); PMID 23270756, 17519333, 24610003, 22569553, 27052314, 19620969, 21937598, 22711842 and 1 more
- ITCH: ExTRI2; PMID 31129246
- ITGA1: TFactS; PMID 12782598
- ITGA5: ExTRI2; PMID 31678738
- ITGAM (integrin subunit alpha M): ExTRI2; PMID 32123842
- ITGB1: ExTRI2, TFactS (2 up, 1 down); PMID 15979100, 28049551, 28549681, 31678738, 35864742
- ITGB3: ExTRI2; PMID 29698974, 27340869
- ITGB6: ExTRI2; PMID 26515729, 35062862
- IVL: ExTRI2 (3 up, 0 down); PMID 18308950, 14735562, 17178586
- JADE3: ExTRI2; PMID 29660380
- JAG1: ExTRI2 (20 up, 1 down); PMID 17035290, 17474126, 17873379, 27758766, 24429522, 19325125, 19622776, 20953350 and 12 more
- JAG2 (jagged canonical Notch ligand 2): ExTRI2 (2 up, 0 down); PMID 28881809, 20508033
- JPX: ExTRI2 (2 up, 0 down); PMID 34547170
- JUN: ExTRI2, TRRUST, TFactS, Pavlidis2021 (33 up, 3 down); PMID 20300972, 19671687, 9990071, 16007074, 11345525, 20978196, 15203747, 24874735 and 47 more
- KCNIP4: ExTRI2, GOA (2 up, 0 down); PMID 24115276, 17709391
- KDM4B: ExTRI2 (2 up, 0 down); PMID 27232941
- KDM4C (lysine demethylase 4C): ExTRI2; PMID 23698634
- KDR (kinase insert domain receptor): ExTRI2 (6 up, 0 down); PMID 31533473, 27052314, 26266404, 33195222, 35159054
- KIF3B: ExTRI2; PMID 34422048
- KIT: ExTRI2 (2 up, 1 down); PMID 31370857, 12512043, 26309489
- KLF11: ExTRI2; PMID 38025523
- KLF4: ExTRI2, TFactS (5 up, 3 down); PMID 12387883, 26938105, 33190089, 18977346, 33934099, 22696497, 11521200
- KLF5: ExTRI2, TFactS (2 up, 0 down); PMID 11134343, 34035464
- KLF6: ExTRI2; PMID 32742352
- KLF7 (KLF transcription factor 7): ExTRI2; PMID 32582959
- KLK2: TFactS; PMID 12782598
- KLK3: ExTRI2, TFactS (4 up, 0 down); PMID 12782598, 17653089, 15256534, 21031436
- KLK4: ExTRI2; PMID 31007611
- KMT5A: ExTRI2 (2 up, 0 down); PMID 28731125, 36149050
- KRT10: ExTRI2; PMID 27584795
- KRT14: ExTRI2; PMID 11782404, 22087269
- KRT15: ExTRI2 (2 up, 0 down); PMID 28049551, 18213391, 30970537
- KRT16: ExTRI2; PMID 15972952, 31933930
- KRT19: ExTRI2; PMID 28049551, 20008139
- KRT31: ExTRI2; PMID 24239508, 15140206
- KRT5: ExTRI2, TFactS (2 up, 0 down); PMID 12782598, 28737769
- L1CAM: ExTRI2, TFactS (6 up, 1 down); PMID 15716380, 20799950, 20501702, 33805564, 35008869, 19639167, 33228199, 17699774 and 5 more
- LAMA2 (laminin subunit alpha 2): ExTRI2; PMID 36098369
- LAMC2: ExTRI2, TFactS (3 up, 0 down); PMID 11719433, 16424001, 16740781, 26387539, 22080605
- LAMP1: ExTRI2; PMID 23639256
- LAPTM5: ExTRI2; PMID 36799186
- LARP1: ExTRI2; PMID 37070251
- LAT: ExTRI2; PMID 19717519
- LBH: ExTRI2 (2 up, 0 down); PMID 20606007
- LBX1: ExTRI2, TFactS; PMID 15579438, 32044811, 28334814
- LDHA: ExTRI2 (15 up, 1 down); PMID 32777299, 34853310, 33071283, 34743698, 31160540, 29079469, 29572723, 28689265 and 8 more
- LECT2: ExTRI2, TFactS (9 up, 2 down); PMID 15239100, 36639009, 15563600, 30070727, 27100093, 24892551, 30201494, 24390366 and 2 more
- LEF1: ExTRI2, TFactS, NTNU Curated, Pavlidis2021 (104 up, 11 down); PMID 11326276, 15473860, 17335794, 17785445, 15728254, 23068095, 17090604, 23480356 and 138 more
- LEP: ExTRI2, TFactS (5 up, 0 down); PMID 12861022, 26318657
- LEPR: ExTRI2; PMID 21406387, 26555194
- LETMD1: ExTRI2 (2 up, 0 down); PMID 19435525, 35422931, 26470691, 26309489
- LGALS1: ExTRI2; PMID 36006656
- LGALS3: ExTRI2, TFactS; PMID 12782598, 33643786
- LGALS9: ExTRI2; PMID 32596147
- LGR5: ExTRI2 (32 up, 5 down); PMID 37203394, 34826093, 36168631, 24751002, 35837811, 30046385, 28625518, 30043418 and 49 more
- LGR6: ExTRI2 (6 up, 1 down); PMID 26029045, 34489551, 38014454, 34503110, 37558690
- LHCGR: ExTRI2 (4 up, 2 down); PMID 34935630, 23754802, 7208125, 8089757
- LHX2: ExTRI2 (3 up, 0 down); PMID 30791932, 34592999
- LHX3: ExTRI2; PMID 19389354
- LHX6: ExTRI2; PMID 32708917
- LHX8: ExTRI2; PMID 25190800
- LIF: ExTRI2 (3 up, 0 down); PMID 32180679, 36925206
- LIFR: ExTRI2; PMID 23487312
- LIG4 (DNA ligase 4): ExTRI2 (2 up, 0 down); PMID 27009971, 33742119
- LIN28A: ExTRI2 (10 up, 0 down); PMID 27681429, 23613467, 33302295, 37141224, 31874176, 26460550, 32706136, 32650795
- LINC-ROR: ExTRI2 (2 up, 0 down); PMID 33845750
- LINC00473: ExTRI2; PMID 30468475
- LINC00973: ExTRI2; PMID 36271172
- LINC01194: ExTRI2; PMID 19938198
- LINC01278: ExTRI2 (2 up, 0 down); PMID 34273985
- LINC01606: ExTRI2; PMID 30142387
- LINC01614: ExTRI2; PMID 34795524
- LMO2: ExTRI2, TFactS (1 up, 1 down); PMID 15592430, 12782598, 33828234
- LOX: ExTRI2 (2 up, 0 down); PMID 33981809, 28380254
- LPCAT1: ExTRI2; PMID 23949154
- LRP5: ExTRI2 (10 up, 0 down); PMID 22506042, 27023001, 24479426, 30972028, 7209371, 26271413, 32835949, 24530448 and 7 more
- LRP6: ExTRI2 (15 up, 1 down); PMID 17698587, 31949128, 26239517, 24552774, 23667667, 28187755, 28815294, 37244994 and 22 more
- LTB: ExTRI2; PMID 26206664
- LTBR: ExTRI2; PMID 26206664
- LY6D: ExTRI2; PMID 37293155
- LY6G6D: TFactS; PMID 15592430
- LYZ: ExTRI2, TFactS (2 up, 0 down); PMID 17273793, 17157329
- LZTS2: ExTRI2; PMID 17950943, 18242184
- MACC1: ExTRI2 (2 up, 0 down); PMID 30082743
- MACROD2: ExTRI2; PMID 36010655
- MAD2L2 (mitotic arrest deficient 2 like 2): ExTRI2; PMID 36012568
- MALAT1: ExTRI2 (5 up, 2 down); PMID 24468535, 25085246, 30986552, 24244343, 32671044, 32748748, 35922756, 35851082
- MALT1: ExTRI2; PMID 19958059
- MAP2K7: ExTRI2; PMID 16478791
- MAP3K11: ExTRI2; PMID 30810622
- MAP3K6 (mitogen-activated protein kinase kinase kinase 6): TFactS; PMID 12907606
- MAP3K7 (mitogen-activated protein kinase kinase kinase 7): ExTRI2; PMID 36114543
- MAP4K1: ExTRI2; PMID 22801218
- MAPK1: ExTRI2 (8 up, 2 down); PMID 16478791, 35576045, 34199092, 33860836, 26316041, 19717519, 15615777, 29152756 and 2 more
- MAPK7: ExTRI2 (2 up, 0 down); PMID 29331389, 31229623
- MAPK8: ExTRI2 (3 up, 0 down); PMID 27440078, 33045079, 19717519
- MAPT (microtubule associated protein tau): ExTRI2; PMID 28990074
- MARK4: ExTRI2, TFactS (2 up, 0 down); PMID 11716497, 11326310
- MARVELD1: ExTRI2 (2 up, 0 down); PMID 34976185
- MAST3: ExTRI2; PMID 34854396
- MBP: ExTRI2 (2 up, 0 down); PMID 25451297
- MCL1: ExTRI2 (5 up, 3 down); PMID 22276222, 23547052, 33846570, 24947165, 35716785, 24663056, 30488605, 22046442
- MDK: ExTRI2 (2 up, 0 down); PMID 26550177
- MDM2: ExTRI2; PMID 17620308, 35818191
- ME1: ExTRI2; PMID 31735643, 23955570
- MECOM: ExTRI2 (6 up, 0 down); PMID 21876000, 27908728
- MEG3: ExTRI2; PMID 30651845
- MEOX1: ExTRI2 (2 up, 1 down); PMID 19814781, 23460868, 11856745
- MEOX2: TFactS; PMID 15579438
- MEPE: ExTRI2 (3 up, 0 down); PMID 22213482
- MESP1: ExTRI2, Pavlidis2021 (2 up, 0 down); PMID 23417899, 32039194
- MET: ExTRI2, TFactS (3 up, 0 down); PMID 12234972, 16740781, 21963849, 24143235, 18199552, 27215027
- METTL3: ExTRI2 (2 up, 0 down); PMID 36764493, 30578766
- MFN2: ExTRI2 (2 up, 0 down); PMID 37346934, 33602894, 36539406
- MGMT: ExTRI2 (11 up, 6 down); PMID 30081068, 30431207, 36775408, 26603103, 34625658, 28849207, 34642308, 31406250 and 6 more
- MICA: ExTRI2; PMID 23686482
- MIR101-1: ExTRI2; PMID 30942633
- MIR133B: ExTRI2; PMID 30945349
- MIR135A2: ExTRI2; PMID 27048518
- MIR135B: ExTRI2; PMID 25571954
- MIR142: ExTRI2; PMID 32700780
- MIR150: ExTRI2 (3 up, 0 down); PMID 27285761
- MIR152: ExTRI2 (2 up, 0 down); PMID 29162853, 29845282
- MIR17HG: ExTRI2 (2 up, 0 down); PMID 26804172
- MIR182 (microRNA 182): ExTRI2 (6 up, 2 down); PMID 23333633, 25755709, 26472020, 24335145
- MIR200A: ExTRI2 (2 up, 0 down); PMID 26878281, 33599894, 28928895
- MIR200B: ExTRI2; PMID 31754475
- MIR206: ExTRI2 (2 up, 0 down); PMID 30945349
- MIR221: ExTRI2 (2 up, 0 down); PMID 25053875, 26501139
- MIR223: ExTRI2 (2 up, 0 down); PMID 34019487, 29110214
- MIR301A: ExTRI2 (4 up, 0 down); PMID 27006177
- MIR30E: Pavlidis2021; PMID 20372961
- MIR31HG: ExTRI2; PMID 33940081
- MIR3653: ExTRI2; PMID 29066512
- MIR375 (microRNA 375): ExTRI2; PMID 18433021, 32606803
- MIR3924: ExTRI2; PMID 31916281
- MIR421: ExTRI2 (2 up, 0 down); PMID 31659154
- MIR4325: ExTRI2; PMID 31318608
- MIR433: ExTRI2; PMID 27449086
- MIR483: ExTRI2; PMID 21383185
- MIR552: ExTRI2; PMID 30066856
- MIR770: ExTRI2; PMID 26602384
- MIRLET7E: ExTRI2; PMID 31929745
- MITF: ExTRI2 (28 up, 1 down); PMID 19553286, 21346776, 10747853, 21040502, 36429010, 33381211, 26720485, 24016750 and 27 more
- MLANA: ExTRI2; PMID 33181138
- MLLT10: TFactS; PMID 15979100
- MME: ExTRI2, TFactS (2 up, 0 down); PMID 12782598, 34536520, 24182564, 20546336
- MMP1: ExTRI2, TFactS (2 up, 1 down); PMID 12384519, 11217438, 19336574, 22328140
- MMP13 (matrix metallopeptidase 13): ExTRI2, Pavlidis2021 (27 up, 6 down); PMID 17971297, 22422036, 32079489, 27122313, 24257023, 31366320, 30280762, 29141249 and 19 more
- MMP14: ExTRI2, TRRUST (21 up, 4 down); PMID 21517265, 28522609, 20589835, 19306293, 14639622, 19413884, 34342105, 21239435 and 16 more
- MMP2: ExTRI2, TFactS (45 up, 7 down); PMID 12782598, 17306568, 25360740, 19306293, 32207314, 33811421, 23208497, 31855073 and 62 more
- MMP26 (matrix metallopeptidase 26): ExTRI2, TFactS (2 up, 0 down); PMID 15006646, 11931652
- MMP3: ExTRI2 (6 up, 2 down); PMID 32655826, 28049091, 27573179, 30185549, 34252537, 24479426, 36149050, 34392654 and 4 more
- MMP7: ExTRI2, TRRUST, TFactS, NTNU Curated (123 up, 14 down); PMID 11158322, 15000152, 12782598, 11943708, 12200448, 15457508, 10514384, 12958188 and 159 more
- MMP9: ExTRI2, TFactS (74 up, 6 down); PMID 17306568, 35127683, 32777225, 36198204, 26888969, 31555129, 31210316, 28605041 and 88 more
- MOSPD1: ExTRI2; PMID 35814826
- MSI1: ExTRI2 (2 up, 0 down); PMID 17708598, 31888604, 23769888
- MSLN: TFactS; PMID 15890249
- MSR1: ExTRI2; PMID 25749569
- MSX1: ExTRI2, TFactS (4 up, 1 down); PMID 15592430, 12095419, 23055979, 19700620, 17574231, 22455953, 15456730, 24287202 and 1 more
- MSX2: ExTRI2, TFactS (8 up, 0 down); PMID 14551209, 12095419, 15592430, 12782598, 21499300, 34870453, 19700620, 21514273
- MT1L: TFactS; PMID 12782598
- MTAP: ExTRI2, TFactS (2 up, 0 down); PMID 15492751
- MTDH (metadherin): ExTRI2; PMID 35403834, 20300973
- MTHFD2: ExTRI2; PMID 34764205, 30532069
- MUC1: ExTRI2; PMID 22958837, 18407586, 11877440
- MUC4: ExTRI2 (4 up, 5 down); PMID 27551331, 26526617
- MUC6: ExTRI2, TFactS (2 up, 0 down); PMID 12782598, 35574418
- MYB: ExTRI2; PMID 36661526
- MYC: ExTRI2, TRRUST, TFactS, SIGNOR, NTNU Curated, Pavlidis2021 (480 up, 58 down); PMID 20300972, 21533051, 17724465, 18679417, 19662654, 19778454, 15576399, 15579438 and 831 more
- MYCBP (MYC binding protein): ExTRI2, TFactS (4 up, 0 down); PMID 15979100, 19060929, 29552163, 31385398
- MYCN: ExTRI2, TFactS (6 up, 0 down); PMID 15907834, 17071037, 22287118, 17222338, 28739923, 20025076
- MYF5: ExTRI2, TFactS (7 up, 0 down); PMID 16936075, 17275805, 21252233, 24482229, 25382872
- MYH14: ExTRI2; PMID 30809265
- MYH2 (myosin heavy chain 2): TFactS; PMID 18948405
- MYH7: ExTRI2; PMID 35906363
- MYOD1: ExTRI2, TFactS, Pavlidis2021 (11 up, 1 down); PMID 18948405, 15031118, 30119689, 17684061, 11856745, 24482229, 28188178, 27563828 and 1 more
- MYOG: ExTRI2 (5 up, 3 down); PMID 15194693, 11256997, 25949788, 23717433, 34423586, 29286060
- NAIP: TFactS; PMID 12907606
- NANOG (Nanog homeobox): ExTRI2, NTNU Curated (31 up, 6 down); PMID 20734354, 27684957, 17196549, 21689639, 22851508, 22364277, 18024963, 27693038 and 31 more
- NCAPG: ExTRI2; PMID 37201048
- NEAT1: ExTRI2 (2 up, 0 down); PMID 30452118, 31286366
- NECTIN4: ExTRI2; PMID 28600142
- NEDD4L: ExTRI2, TFactS (2 up, 0 down); PMID 17273793, 17157329
- NEDD9: ExTRI2 (3 up, 1 down); PMID 21317929, 24413182, 26033031, 28273108
- NEK7: ExTRI2; PMID 33288903
- NELFE (negative elongation factor complex member E): ExTRI2; PMID 33526068
- NES: ExTRI2; PMID 22868911
- NEUROD1: ExTRI2 (6 up, 0 down); PMID 33964281, 30176346, 26956881, 20503367, 21374761, 19394332, 29786110, 32434961
- NEUROG1 (neurogenin 1): ExTRI2, TFactS, NTNU Curated, Pavlidis2021 (6 up, 0 down); PMID 15142975, 15031118, 27573468, 25689717, 20886368, 21374761, 29169404, 22745311
- NEUROG2: ExTRI2, Pavlidis2021 (9 up, 3 down); PMID 15031118, 23142721, 30176346, 33964281, 33187539, 15708565, 30889310, 25689717 and 5 more
- NFATC1: ExTRI2; PMID 27440078
- NFATC3: ExTRI2; PMID 28802159
- NFE2L2: ExTRI2 (5 up, 4 down); PMID 34510835, 26369531, 31325596, 30206310, 22302998, 32234461, 27734029, 37549602
- NFE2L3: ExTRI2 (5 up, 0 down); PMID 31288376
- NFKB1: ExTRI2; PMID 17569795
- NFYA: ExTRI2; PMID 33764154
- NGF: ExTRI2 (2 up, 0 down); PMID 32318748, 23399769
- NGFR: ExTRI2; PMID 29215941
- NKX1-2: ExTRI2; PMID 22475651
- NKX2-1: ExTRI2 (5 up, 0 down); PMID 21814573, 29440304, 30314701
- NKX2-5: ExTRI2 (4 up, 0 down); PMID 21554246, 36612126, 27052314, 21433060, 22711842, 36085540
- NLGN3: ExTRI2 (4 up, 0 down); PMID 29503438, 37443071
- NLRC3: ExTRI2; PMID 31953872
- NLRP3: ExTRI2 (2 up, 2 down); PMID 27474884, 31063235, 33288903
- NOBOX: ExTRI2; PMID 30770786
- NOG: ExTRI2; PMID 26208822
- NOS2: ExTRI2, TFactS (11 up, 2 down); PMID 16849547, 15683732, 31026457, 24482011, 21686046, 37189739, 11935128, 32131398 and 3 more
- NOS3 (nitric oxide synthase 3): ExTRI2 (4 up, 1 down); PMID 32606304, 25062958, 21074540
- NOTCH1: ExTRI2, TFactS (4 up, 1 down); PMID 12717450, 26735577, 19000719, 24143235, 32046463, 30396954, 29454609
- NOTUM: ExTRI2, TFactS, Pavlidis2021 (4 up, 1 down); PMID 15473860, 18429952, 34851738, 26974334, 28116168, 29428562, 36304155, 29786110
- NOX1: ExTRI2 (3 up, 0 down); PMID 20528914
- NOX4: ExTRI2 (4 up, 1 down); PMID 37368156, 36541285, 30610453, 33504419
- NPM1: ExTRI2, TFactS (2 up, 0 down); PMID 12095419, 35108408
- NPNT: ExTRI2 (4 up, 0 down); PMID 21335239, 28093227, 33553140
- NPPA (natriuretic peptide A): ExTRI2; PMID 31063653
- NPPC: ExTRI2, TFactS (2 up, 0 down); PMID 12475749
- NR0B1: ExTRI2 (2 up, 2 down); PMID 12554773, 22266195, 34941945, 19530134
- NR1I2: ExTRI2, Pavlidis2021 (2 up, 0 down); PMID 25265064, 22952895, 25824487
- NR4A1 (nuclear receptor subfamily 4 group A member 1): ExTRI2, TFactS (5 up, 0 down); PMID 12153396, 20847229, 28674186, 24423919
- NR4A2: ExTRI2 (6 up, 0 down); PMID 31443765, 27045591, 35270042, 30176346, 37088155, 32434961
- NR5A2: ExTRI2; PMID 20734354, 35509137
- NRBP1 (nuclear receptor binding protein 1): ExTRI2; PMID 26715855
- NRCAM: ExTRI2, TRRUST, TFactS (4 up, 0 down); PMID 17724465, 12183361, 27732334, 16357171, 19565570, 31903170, 29786110
- NRF1: ExTRI2 (2 up, 0 down); PMID 36539406, 29237155
- NRP1: ExTRI2 (2 up, 0 down); PMID 28887477
- NT5E: ExTRI2, TFactS (3 up, 0 down); PMID 15149841
- NTSR1 (neurotensin receptor 1): ExTRI2, TFactS (2 up, 0 down); PMID 16299383, 26215716
- NUMB: ExTRI2 (3 up, 1 down); PMID 29104955, 23649620, 27345400, 30650643, 32194819
- NUPR1: ExTRI2; PMID 30488605
- OAT (ornithine aminotransferase): ExTRI2; PMID 15563600
- OCLN: ExTRI2 (3 up, 0 down); PMID 25550365, 32565130, 32671044
- ODC1: ExTRI2; PMID 31239700
- OGT: ExTRI2; PMID 30762425
- OPA1 (OPA1 mitochondrial dynamin like GTPase): ExTRI2; PMID 36539406
- OR3A4P: ExTRI2 (2 up, 0 down); PMID 32417392
- OTX1: ExTRI2 (2 up, 0 down); PMID 17574231, 20503367
- OTX2: ExTRI2, GOA (5 up, 2 down); PMID 24431302, 19553286, 26720485, 19596317, 19951692, 24287202
- PARD6A: ExTRI2; PMID 33689044
- PARP1: ExTRI2; PMID 33361772, 30410539
- PAX1 (paired box 1): ExTRI2; PMID 16495310
- PAX2: ExTRI2; PMID 32555682
- PAX3: ExTRI2 (5 up, 1 down); PMID 24284205, 15456730, 35514236, 34490995, 24815547, 22457346, 32044811, 29786110
- PAX6: ExTRI2 (3 up, 1 down); PMID 30526042, 17706960, 17553695, 17916349, 18652817
- PAX8: ExTRI2, TFactS (3 up, 0 down); PMID 17693601, 24645679
- PC (pyruvate carboxylase): ExTRI2; PMID 30915350
- PCCA: TFactS; PMID 12782598
- PCK1: ExTRI2 (2 up, 0 down); PMID 21285411, 25576056
- PCMT1: ExTRI2 (4 up, 0 down); PMID 18582478, 19371592
- PCNA (proliferating cell nuclear antigen): ExTRI2 (9 up, 2 down); PMID 29555474, 23500016, 22938416, 31933930, 35185580, 37326327, 28260916, 29141249 and 6 more
- PCSK6: TFactS; PMID 12782598
- PDCD1: ExTRI2 (2 up, 0 down); PMID 31604033, 37305016
- PDGFB: ExTRI2; PMID 22908324
- PDGFRA (platelet derived growth factor receptor alpha): ExTRI2 (3 up, 1 down); PMID 19690384, 20583210, 21539829, 33195222
- PDIA3: ExTRI2 (2 up, 0 down); PMID 26035385
- PDK1: ExTRI2 (11 up, 0 down); PMID 31160540, 29079469, 29572723, 28689265, 28822229, 33950533, 29658475, 32298475 and 2 more
- PDLIM3: ExTRI2 (3 up, 0 down); PMID 29771446, 34569214, 34093849
- PDPN: ExTRI2; PMID 26035385
- PFKP: ExTRI2; PMID 37223020
- PGAM5: ExTRI2; PMID 31735643
- PGP: ExTRI2 (8 up, 1 down); PMID 33738259, 25643607, 28217977, 25994219, 23771630, 28969035, 30155836, 33893275 and 2 more
- PGR (progesterone receptor): ExTRI2; PMID 30392973
- PHB1: ExTRI2 (2 up, 0 down); PMID 28440457
- PHEX: ExTRI2, TFactS (2 up, 0 down); PMID 19213727
- PHF14: ExTRI2; PMID 37768180
- PIK3R2: ExTRI2; PMID 34484860
- PIP5K1A: ExTRI2; PMID 19158393
- PITX2: ExTRI2, Pavlidis2021 (17 up, 1 down); PMID 20960542, 17785445, 16575872, 19251162, 23349981, 20372070, 24486544, 17519333 and 14 more
- PIWIL1: ExTRI2; PMID 24436419
- PKD1: ExTRI2, TFactS; PMID 12048202, 10562308
- PKM: ExTRI2 (14 up, 0 down); PMID 32777299, 33071283, 37631242, 29572723, 31160540, 34155197, 29079469, 29658475 and 8 more
- PKMYT1: ExTRI2; PMID 35580699
- PKP2 (plakophilin 2): ExTRI2 (2 up, 0 down); PMID 29044515
- PLA2G2A: ExTRI2, TFactS; PMID 18519687
- PLAU: ExTRI2 (9 up, 3 down); PMID 20804741, 14973118, 22550094, 20473943, 22641175, 25997455, 34085693
- PLAUR: ExTRI2, TFactS (13 up, 3 down); PMID 9990071, 11345525, 15004225, 19383367, 15893845, 19784072, 27876813, 18593907 and 8 more
- PLCG1: ExTRI2 (2 up, 0 down); PMID 32356317, 17242406
- PLD1: ExTRI2, TRRUST, Pavlidis2021 (6 up, 0 down); PMID 20442281, 27793841, 20711340
- PLD2: ExTRI2 (2 up, 0 down); PMID 20711340, 23898047
- PLEK2: ExTRI2 (2 up, 0 down); PMID 34676872
- PLG: ExTRI2; PMID 29120400
- PLIN2: ExTRI2 (2 up, 0 down); PMID 28560057
- PLK1: ExTRI2; PMID 24089139
- PLK2: ExTRI2, TFactS (3 up, 0 down); PMID 15592430, 19494170, 24466203
- PLP1: ExTRI2 (2 up, 0 down); PMID 25451297
- PLS3: TFactS; PMID 12782598
- PML (PML nuclear body scaffold): ExTRI2, TFactS (4 up, 0 down); PMID 12384561
- POLRMT: ExTRI2; PMID 37283308
- PORCN: ExTRI2; PMID 36215026, 34959833
- POSTN: ExTRI2 (2 up, 0 down); PMID 35064015, 34461179, 28959037
- POU1F1 (POU class 1 homeobox 1): ExTRI2 (2 up, 0 down); PMID 25634106, 16678101, 30085028
- POU3F2 (POU class 3 homeobox 2): ExTRI2 (2 up, 0 down); PMID 21346776, 16146765
- POU4F1: ExTRI2; PMID 21374761
- POU5F1: ExTRI2, Pavlidis2021 (33 up, 4 down); PMID 20659708, 22364277, 22120493, 31998243, 24871033, 18515080, 26900020, 27693038 and 37 more
- PPAN: ExTRI2; PMID 33221336
- PPARD: ExTRI2, TRRUST, TFactS (12 up, 2 down); PMID 17724465, 11943708, 10953028, 19415698, 23428420, 33673357, 21143191, 11087869 and 21 more
- PPARGC1A: ExTRI2 (3 up, 0 down); PMID 36429010, 31903103, 34785214, 36539406
- PPID: TFactS; PMID 16132617
- PPP1R13L: ExTRI2; PMID 19958059
- PPP3CA: ExTRI2 (11 up, 0 down); PMID 16581771, 27721245, 22540002, 26363286, 23316072, 27889647, 33300071, 29286082 and 3 more
- PRAME: ExTRI2; PMID 36980687
- PRAP1 (proline rich acidic protein 1): ExTRI2; PMID 26387539
- PRC1: ExTRI2 (3 up, 0 down); PMID 38046164, 33591442, 30145863
- PRF1: ExTRI2; PMID 23639256
- PRG4 (proteoglycan 4): ExTRI2 (7 up, 1 down); PMID 31771658, 21968810, 33301961
- PRKCZ: ExTRI2 (2 up, 0 down); PMID 20236250, 35237161
- PRL: ExTRI2 (2 up, 0 down); PMID 17240357
- PROM1: ExTRI2 (4 up, 0 down); PMID 29530069, 29842882, 24491301, 33797754, 19403300
- PROX1 (prospero homeobox 1): ExTRI2 (5 up, 0 down); PMID 25684142, 18455124, 21970873, 26477307, 35703178, 27411302, 36742198, 30154153 and 3 more
- PRR11: ExTRI2; PMID 30165366, 27613831
- PSAT1: ExTRI2; PMID 29216929
- PSMD4: ExTRI2, NTNU Curated (4 up, 0 down); PMID 17459097, 27033953, 29899863
- PTBP1: ExTRI2; PMID 33476649
- PTCH1: ExTRI2, TFactS (3 up, 0 down); PMID 12782598, 22958837, 12917489
- PTGER2: ExTRI2; PMID 21524889, 36157528, 20347274
- PTGER4: ExTRI2; PMID 27010855, 27230680
- PTGIS: ExTRI2; PMID 24780398
- PTGS2 (prostaglandin-endoperoxide synthase 2): ExTRI2, TRRUST, TFactS, Pavlidis2021 (61 up, 7 down); PMID 11396184, 12154096, 17945188, 15592796, 28522609, 12147254, 28911173, 19706045 and 58 more
- PTH: ExTRI2; PMID 29678580
- PTHLH: ExTRI2 (2 up, 0 down); PMID 25359619, 18296608
- PTK2: ExTRI2; PMID 23826359, 34884726
- PTMA: ExTRI2 (5 up, 0 down); PMID 26517516
- PTN: ExTRI2 (2 up, 0 down); PMID 16488995, 27811141
- PTPRO: ExTRI2; PMID 20804755
- PTPRU: ExTRI2; PMID 26587830
- PTTG1: ExTRI2, TFactS (3 up, 0 down); PMID 16705313, 15514942
- PTX3: ExTRI2, TFactS (2 up, 1 down); PMID 14557550, 33178316, 30740360
- PVT1: ExTRI2; PMID 32727463
- PYGO1: ExTRI2; PMID 20514431
- PYGO2: ExTRI2 (4 up, 0 down); PMID 26170450, 20514431, 28815294, 26876203, 25797263
- QPCT: TFactS; PMID 12782598
- RAB27B: ExTRI2; PMID 30980673
- RAB3D: ExTRI2; PMID 36280757
- RAB7B: ExTRI2; PMID 31544984
- RAC1 (Rac family small GTPase 1): ExTRI2 (3 up, 0 down); PMID 36977438, 34252536, 37326327, 12531901
- RAF1 (Raf-1 proto-oncogene, serine/threonine kinase): ExTRI2; PMID 16478791
- RAG2 (recombination activating 2): ExTRI2; PMID 12244173
- RAMP2: ExTRI2; PMID 30931679
- RARA: ExTRI2; PMID 12588987
- RASGRF1: TFactS; PMID 16132617
- RBL2: ExTRI2; PMID 15077166
- RBP1: TFactS; PMID 15592430
- RCN1 (reticulocalbin 1): TFactS; PMID 12782598
- REG1A: ExTRI2; PMID 30824970
- RELA: ExTRI2 (6 up, 1 down); PMID 31351496, 28943877, 32587478, 28474571, 20826156
- REN: ExTRI2; PMID 26808707, 33145027, 26312156, 34483931, 36059935, 36793092, 29884931
- RET: ExTRI2, TFactS (2 up, 0 down); PMID 14557550, 26047795, 20940044
- RGMA: ExTRI2; PMID 31899158
- RGN: ExTRI2 (3 up, 0 down); PMID 19690176, 27100093, 20936536, 30201494
- RHBG: ExTRI2 (5 up, 0 down); PMID 26029888, 29059455
- RHOU: ExTRI2; PMID 22714416, 23811937
- RIPK3: ExTRI2 (2 up, 0 down); PMID 36114543, 33288903
- RMRP: ExTRI2 (4 up, 0 down); PMID 34657141, 26415221

Regulator: CTNNB1 (catenin beta 1)
